A compound

[Properties]
  Formula: C33H30O9
  Exact mass: 570.1890
  Mol weight: 570.58

This compound is Sanggenon B.
KEGG compound C17870

[Cross-references]
  CAS: 81381-67-1
  PubChem: 163311871
  KNApSAcK: C00008665
